Regulated operon: yxjB
Species: Bacillus subtilis 168
Database: DBTBS 4.1

Genes
Genes Synonyms Direction Genome position Function COG ID
yxjB
- 4004288..4005136 COG2226H

Operon evidence: Northern blotting (1.0 kb transcript)
Reference: Yoshida K, et al. (2000)

Promoters

No Data

Terminator

Terminator sequence Absolute position Position from stop codon Free energy [kcal/mol] Downstream of
GGAAAGCTCCGAAAAAAGGAGCTTTCCTTTTTTAATC
     >>>>>       <<<<<
4004258..4004274
14..30
-9.6
yxjB
